Ptgdr2, prostaglandin D2 receptor 2 (Mus musculus)

Lipid-related gene in the LIPID MAPS Proteome Database (LMP001542). Gene ID 14764. UniProt Q9Z2J6.

Synonyms: Crth2; Gpr44; Grp45
Alternate names: prostaglandin D2 receptor 2; PGD2 receptor; G protein-coupled receptor 44; G-protein coupled receptor 44; prostaglandin D2 receptor CRTH2; chemoattractant receptor-homologous molecule expressed on TH2 cells
Map Location: 19 A 19
Disruption Phenotype: Deficient mice are fertile and grew normally. Ear-swelling responses induced by hapten-specific IgE are less pronounced in deficient mice, giving 35-55% of the responses of normal mice. The reduction in cutaneous responses is associated with decreased infiltration of lymphocytes, eosinophils, and basophils and decreased production of macrophage- derived chemokine and RANTES at inflammatory sites. In models of chronic contact hypersensitivity induced by repeated hapten application, CRTH2-deficient mice result in a reduction by approximately half of skin responses and low levels (63% of control) of serum IgE production. {ECO:0000269 PubMed:16888024}.
Function: Receptor for prostaglandin D2 (PGD2). Coupled to the G(i)-protein. Receptor activation may result in pertussis toxin- sensitive decreases in cAMP levels and Ca(2+) mobilization. PI3K signaling is also implicated in mediating PTGDR2 effects. PGD2 induced receptor internalization. CRTH2 internalization can be regulated by diverse kinases such as, PKC, PKA, ADRBK1/GRK2, GPRK5/GRK5 and GRK6. Receptor activation is responsible, at least in part, in immune regulation and allergic/inflammation responses (By similarity). {ECO:0000250}.
Ptm: Phosphorylated. {ECO:0000250}.
Similarity: Belongs to the G-protein coupled receptor 1 family. {ECO:0000255 PROSITE-ProRule:PRU00521}.
Subcellular Location: Cell membrane {ECO:0000250}; Multi-pass membrane protein {ECO:0000250}. Note=Internalized receptors colocalized with RAB11A. {ECO:0000250}.
Reactome pathways: G alpha (i) signalling events; Prostanoid ligand receptors
GO function: G-protein coupled receptor activity (IDA); prostaglandin D receptor activity (IDA); prostaglandin F receptor activity (IDA); prostaglandin J receptor activity (IDA)
GO process: adenylate cyclase-inhibiting G-protein coupled receptor signaling pathway (IDA); calcium-mediated signaling (IDA); chemotaxis (IDA); G-protein coupled receptor signaling pathway (ISS); positive regulation of G-protein coupled receptor protein signaling pathway (IDA)
GO component: integral component of plasma membrane (ISS)
Domains: G protein-coupled receptor, rhodopsin-like; GPCR, rhodopsin-like, 7TM